# Glyceraldehyde-3-phosphate dehydrogenase (gene GPD, UniProt Q1DTF9, HMDBP13224); also called GAPDH

Organism: Coccidioides immitis RS
EC: 1.2.1.12
Domains: Gp_dh_C (PF02800), Gp_dh_N (PF00044)

## Reactions
reaction R01061 (experimental data)

## Pathways
Biosynthesis of amino acids (map01230); Biosynthesis of secondary metabolites (map01110); Carbon metabolism (map01200); glycolysis; Glycolysis / Gluconeogenesis (map00010)

## Gene Ontology
Biological process: glucose metabolic process; glycolysis
Cellular component: cytoplasm
Molecular function: NADP binding; NAD binding; glyceraldehyde-3-phosphate dehydrogenase (NAD+) (phosphorylating) activity

## References
PMID 19717792, PMID 20516208